Caption: The classical THF synthesis pathway and a hypothetical folate-cleaving side-reaction mediated by PanB.
Paper: Experimental and Metabolic Modeling Evidence for a Folate-Cleaving Side-Activity of Ketopantoate Hydroxymethyltransferase (PanB). Jennifer J. Thiaville, et al. Front Microbiol. 2016;7:431. PMC4814558, Figure 1
Pathway figure: The classical THF synthesis pathway and a hypothetical folate-cleaving side-reaction mediated by PanB
